pathway: One carbon pool by folate

ModelSEED model template for Gram-negative bacteria, version 7. Each reaction is followed by the functional roles that bring it into a model.

NAD + Tetrahydrofolate <=> NADH + H+ + Dihydrofolate (rxn00684; conditional)
NAD + Dihydrofolate <=> NADH + H+ + Folate (rxn01601; conditional)
2 NADPH + 2 H+ + Folate <=> 2 NADP + Tetrahydrofolate (rxn12649; conditional)
NADP + Tetrahydrofolate <=> NADPH + H+ + Dihydrofolate (rxn00686; conditional)
  requires: FolM Alternative dihydrofolate reductase 1 OR Dihydrofolate reductase (EC 1.5.1.3) OR Alternative dihydrofolate reductase 2
NADP + Dihydrofolate <=> NADPH + H+ + Folate (rxn01602; conditional)
  requires: FolM Alternative dihydrofolate reductase 1 OR Dihydrofolate reductase (EC 1.5.1.3) OR Alternative dihydrofolate reductase 2
2 NAD + Tetrahydrofolate <=> 2 NADH + 2 H+ + Folate (rxn14120; conditional)
H2O + NADP + 10-Formyltetrahydrofolate => NADPH + CO2 + H+ + Tetrahydrofolate (rxn00688; conditional)
ATP + Formate + Tetrahydrofolate => ADP + Phosphate + 10-Formyltetrahydrofolate (rxn00690; conditional)
  requires: Formate--tetrahydrofolate ligase (EC 6.3.4.3)
H2O + 5-10-Methenyltetrahydrofolate <=> H+ + 10-Formyltetrahydrofolate (rxn01211; conditional)
  requires: Methenyltetrahydrofolate cyclohydrolase (EC 3.5.4.9)
NAD + 5-10-Methylenetetrahydrofolate <=> NADH + 5-10-Methenyltetrahydrofolate (rxn00906; conditional)
H2O + 5-10-Methenyltetrahydrofolate <=> H+ + 5-Formyltetrahydrofolate (rxn01652; conditional)
  requires: Serine hydroxymethyltransferase (EC 2.1.2.1)
ATP + 5-Formyltetrahydrofolate => ADP + Phosphate + 5-10-Methenyltetrahydrofolate (rxn01653; conditional)
  requires: 5-formyltetrahydrofolate cyclo-ligase (EC 6.3.3.2)
NH3 + 5-10-Methenyltetrahydrofolate => 2 H+ + 5-Formiminotetrahydrofolate (rxn01654; conditional)
  requires: Formiminotetrahydrofolate cyclodeaminase (EC 4.3.1.4)
L-Glutamate + 5-Formiminotetrahydrofolate <=> Tetrahydrofolate + N-Formimino-L-glutamate (rxn01641; conditional)
  requires: Glutamate formiminotransferase (EC 2.1.2.5) OR Glutamate formyltransferase
Tetrahydrofolate + Trimethylsulfonium <=> H+ + 5-Methyltetrahydrofolate + Methyl sulfide (rxn01875; conditional)
NADP + 5-Methyltetrahydrofolate <=> NADPH + H+ + 5-10-Methylenetetrahydrofolate (rxn00910; conditional)
  requires: 5,10-methylenetetrahydrofolate reductase (EC 1.5.1.20)
NADP + 5-10-Methylenetetrahydrofolate <=> NADPH + 5-10-Methenyltetrahydrofolate (rxn00907; conditional)
  requires: Methylenetetrahydrofolate dehydrogenase (NADP+) (EC 1.5.1.5)
2 H+ + Tetrahydrofolate + N-Formyl-GAR <=> H2O + 5-10-Methenyltetrahydrofolate + GAR (rxn03005; conditional)
  requires: Phosphoribosylglycinamide formyltransferase (EC 2.1.2.2)
H2O + D-Alanine + 5-10-Methylenetetrahydrofolate <=> Tetrahydrofolate + 2-Methylserine (rxn00911; conditional)
L-Glutamate + 5-Formyltetrahydrofolate <=> H+ + Tetrahydrofolate + N-Formyl-L-glutamate (rxn02283; conditional)
NAD + 5-Methyltetrahydrofolate <=> NADH + H+ + 5-10-Methylenetetrahydrofolate (rxn04954; conditional)
  requires: 5,10-methylenetetrahydrofolate reductase (EC 1.5.1.20)